Lipoprotein biosynthesis (signal peptide cleavage) in Shigella sonnei (strain Ss046)

Class: Protein modification

Member: Lipoprotein signal peptidase, gene lspA (SSON_0032), UniProt Q3Z5Y3, EC 3.4.23.36
  Release of signal peptides from bacterial membrane prolipoproteins. Hydrolyzes -Xaa-Yaa-Zaa-|-(S,diacylglyceryl)Cys-, in which Xaa is hydrophobic (preferably Leu), and Yaa (Ala or Ser) and Zaa (Gly or Ala) have small, neutral side chains.
  Location: Cell inner membrane; Multi-pass membrane protein
  Evidence for the pathway: by sequence model
